Reaction: 2-oxoaldehyde (MNXM2605) + NADP(+) (MNXM5) + H2O (WATER) = a 2-oxocarboxylate (MNXM730322) + NADPH (MNXM738702)
Not balanced or not checked.

The same reaction in each source database:
- Rhea: 2-oxoaldehyde + NADP(+) + H2O = a 2-oxocarboxylate + NADPH + 2 H(+)

Names: 2-oxoaldehyde dehydrogenase (NADP(+))
EC numbers: 1.2.1.49 (2-oxoaldehyde dehydrogenase (NADP(+)))
Source identifiers: Rhea 18129
MetaNetX MNXR165932
